Organism: Mus musculus
Source: miRTarBase
Content: experimentally tested microRNA to target interactions; genes are those of the organism named

Weak evidence from HITS-CLIP聽, PMID 24038734 (2):
Ankrd69, Thbs1

microRNA: hsa-miR-202-3p
